Compound: beta-Hederin
KEGG compound C08955

Properties:
  Formula: C41H66O11
  Exact mass: 734.4605
  Mol weight: 734.95

Classification:
  Phytochemical compounds > Terpenoids > Triterpenoids (C30) > Oleananes

Cross-references:
  CAS: 35790-95-5
  PubChem: 11147
  KNApSAcK: C00003529
  NIKKAJI: J38.803C
